Resveratrol
Scophthalmus maximus, Comparative Toxicogenomics Database, MeSH D000077185

Resveratrol results in increased expression of mRNA:
- ABCD4, AQP1, BCL2L15, BIRC5, BRD7, CCN4, CCNL1, CDC34, CENPN, CFAP263, CFP, CLK1, CNN3, CPB2, CPE, CPO, DDX49, DOCK8, DUT, ELOVL4, F2, FAM107B, FBP1, FBXO32, FCHO2, FOXRED1, GIT2, GLS, GP1BB, HP, IL1R1, ITIH3, LRRC39, MID1IP1, MKNK2, NT5DC2, NUCB2, OPTN, PFKFB3, PTK2B, PUF60, RDH14, RSPRY1, SEC14L1, SEC14L3, SLCO2A1, SUSD1, TCP11L2, THBS1, TMEM181, TMSB4X, TXNL4B, WAS, WDR5 (PMID 23419489)

Resveratrol results in decreased expression of mRNA:
- APOE, C1QL2, C1S, CCL2, CCL20, CRELD2, ECM1, ENTPD1, GEMIN7, GLOD5, GPM6B, HAMP, HMOX1, KIF23, MAG, NPC2, PRMT1, RCBTB1, S100A16, SNX10, SOCS3, SPI1, STAT3, STAT4, TIFA, TLR8, TNF (PMID 23419489)

Effects on cell and tissue processes:
- Resveratrol affects regulation of immune response, in Head Kidney, Leukocytes, Cells, Cultured (PMID 23419489)
- Resveratrol affects regulation of inflammatory response, in Head Kidney, Leukocytes, Cells, Cultured (PMID 23419489)
